Pathway: L-isoleucine biosynthesis
Organism: Hahella chejuensis (strain KCTC 2396)

Class: Amino-acid biosynthesis

Sub-pathway: L-isoleucine from 2-oxobutanoate
Step 2 of 4: Ketol-acid reductoisomerase (NADP(+)), gene ilvC (HCH_05914), UniProt Q2S9V9, EC 1.1.1.86
  (2R)-2,3-dihydroxy-3-methylbutanoate + NADP(+) = (2S)-2-acetolactate + NADPH + H(+) [RHEA:22068]
  (2R,3R)-2,3-dihydroxy-3-methylpentanoate + NADP(+) = (S)-2-ethyl-2-hydroxy-3-oxobutanoate + NADPH + H(+) [RHEA:13493]
  Cofactors: Mg(2+)
  Evidence for the pathway: by sequence model
Step 3 of 4: Dihydroxy-acid dehydratase, gene ilvD (HCH_05854), UniProt Q2SA20, EC 4.2.1.9
  (2R)-2,3-dihydroxy-3-methylbutanoate => 3-methyl-2-oxobutanoate + H2O [RHEA:24809]
  (2R,3R)-2,3-dihydroxy-3-methylpentanoate => (S)-3-methyl-2-oxopentanoate + H2O [RHEA:27694]
  Cofactors: [2Fe-2S] cluster, Mg(2+)
  Function: Functions in the biosynthesis of branched-chain amino acids. Catalyzes the dehydration of (2R,3R)-2,3-dihydroxy-3-methylpentanoate (2,3-dihydroxy-3-methylvalerate) into 2-oxo-3-methylpentanoate (2-oxo-3-methylvalerate) and of (2R)-2,3-dihydroxy-3-methylbutanoate (2,3-dihydroxyisovalerate) into 2-oxo-3-methylbutanoate (2-oxoisovalerate), the penultimate precursor to L-isoleucine and L-valine, respectively.
  Evidence for the pathway: by sequence model
